Schematic representation of the role of miR‐133b in the Warburg effect
MiR‐133b inhibits growth of human gastric cancer cells by silencing pyruvate kinase muscle‐splicer polypyrimidine tract‐binding protein 1. Taro Sugiyama, et al. Cancer Sci. 2016 Dec;107(12):1767-1775. PMC5198967, F7

Schematic representation of the role of miR‐133b in the Warburg effect. The ectopic expression of miR‐133b‐induced downregulation of PTBP1 and switching from PKM2 to PKM1 for a short duration, which caused an abrupt increase in the intracellular reactive oxygen species (ROS). PEP, pentose phosphate pathway; PPP, phosphoenolpyruvic acid.
